Text mining of the figure suggests these Homo sapiens genes: STAT3, PRC1, CCS, SOD1, SOD2

Caption: Plasma-induced oxidative stress-mediated signaling pathways proposed in the literature (top). In osteosarcoma therapy, according to Mateu-Sanz et al., pyruvate scavenges hydrogen peroxide in the extracellular medium. CAP-induced cell membrane disruption, however, facilitates internalization of RONS into the cell. The elevated oxidative stress increases peroxiredoxin expression and modulates protein phosphorylation and transcription factor activation, which dictates cell death or survival. Next to that, the plasma-generated RONS can change the expression pattern of cytokines, chemokines and growth factors responsible for osteosarcoma progression. CAP also causes DNA damage related to p53 activation and caspase-dependent apoptosis. Alternatively, mitochondrial injury may be inflicted directly by the RONS or indirectly by an increased mitochondrial calcium influx. Green boxes indicate increase or upregulation, whereas red boxes designate decrease or down-expression (bottom). According to Yan et al. following Jang et al., neural differentiation is initiated by the competition of NO with O2 for binding to the active site of the cytochrome c (CytC) oxidase, mitochondrial electron transport chain complex IV, and reversibly impeding its activity. Mitochondrial •O2− is formed via electron reduction of O2 by obstructing electron transfer in the electron transport chain. Next, the mitochondrial •O2− results in intracellular H2O2 generation, able to activate the Trk/Ras/ERK signaling pathway by acting as an intracellular messenger, ultimately leading to neural differentiation. (top) Reprinted with permission from Ref. []. © 2021 Mateu-Sanz et al. (bottom) Reprinted with permission from Ref. []. © 2019 Yan et al.
Paper: Possible Synergies of Nanomaterial-Assisted Tissue Regeneration in Plasma Medicine: Mechanisms and Safety Concerns. Priyanka Shaw, et al. Nanomaterials (Basel). 2022 Oct;12(19):3397. PMC9565759, F4
Pathway figure: Possible Synergies of Nanomaterial-Assisted Tissue Regeneration in Plasma Medicine: Mechanisms and Safety Concerns
